# XapR regulon

Organism: Citrobacter koseri ATCC BAA-895
Source: RegPrecise 3
Regulator type: Transcription factor
Regulation mode: activator
Size: 3 genes in 1 operons
Method: comparative genomics reconstruction; positions are relative to the first gene's start codon

Regulated operons:
- xapA-xapB-xapR. Site: TCAATATACATTTTATATCGA at -120 (score 6.2). Genes: xapA (CKO_00389): Xanthosine phosphorylase (EC 2.4.2.1); xapB (CKO_00390): Xanthosine permease; xapR (CKO_00391): Xanthosine operon regulatory protein XapR, LysR family.

Biological process: Xanthosine utilization
Effector: Deoxyinosine; Xanthosine
Regulator family: LysR
Regulator locus tag: CKO_00391
Regulog: XapR - Enterobacteriales
